Evolutionary Basis of High-Frequency Hearing in the Cochleae of Echolocators Revealed by Comparative Genomics
Evolutionary Basis of High-Frequency Hearing in the Cochleae of Echolocators Revealed by Comparative Genomics. Hui Wang, et al. Genome Biol Evol. 2020 Jan;12(1):3740-3753. PMC7145703, F5

—Positively selected genes and parallel genes involved in the NF-κB signaling pathway (ko04064). Other information in this figure is similar to that in .

Automatic matches of the figure's words to Homo sapiens gene names (unchecked): PARP1, LCK, LAT, PLCG1, ATM, BLNK, PLCG2, BCR, LYN, MALT1, XIAP, TNFRSF1A, TRADD, TIRAP, LBP, CD14, MT-CO2, TLR4, IL1B, CNTF, EGF, NGF, VCAM1, EN1, LTBR, LTA, LTB
